Protoporphyrin-IX biosynthesis in Mycobacterium avium (strain 104)

Class: Porphyrin-containing compound metabolism

Sub-pathway: 5-aminolevulinate from L-glutamyl-tRNA(Glu)
Step 1 of 2: Glutamyl-tRNA reductase, gene hemA (MAV_4640), UniProt A0QLI1, EC 1.2.1.70
  (S)-4-amino-5-oxopentanoate + tRNA(Glu) + NADP(+) = L-glutamyl-tRNA(Glu) + NADPH + H(+) [RHEA:12344]
  Function: Catalyzes the NADPH-dependent reduction of glutamyl-tRNA(Glu) to glutamate 1-semialdehyde (GSA).
  Evidence for the pathway: by sequence model
Step 2 of 2: Glutamate-1-semialdehyde 2,1-aminomutase, gene hemL (MAV_4621), UniProt A0QLG2, EC 5.4.3.8
  (S)-4-amino-5-oxopentanoate = 5-aminolevulinate [RHEA:14265]
  Cofactors: pyridoxal 5'-phosphate
  Location: Cytoplasm
  Evidence for the pathway: by sequence model

Sub-pathway: coproporphyrinogen-III from 5-aminolevulinate
Step 2 of 4: Porphobilinogen deaminase, gene hemC (MAV_4639), UniProt A0QLI0, EC 2.5.1.61
  4 porphobilinogen + H2O = hydroxymethylbilane + 4 NH4(+) [RHEA:13185]
  Cofactors: dipyrromethane
  Function: Tetrapolymerization of the monopyrrole PBG into the hydroxymethylbilane pre-uroporphyrinogen in several discrete steps.
  Evidence for the pathway: by sequence model
Step 4 of 4: Uroporphyrinogen decarboxylase, gene hemE (MAV_3573), UniProt A0QIL2, EC 4.1.1.37
  uroporphyrinogen III + 4 H(+) = coproporphyrinogen III + 4 CO2 [RHEA:19865]
  Location: Cytoplasm
  Evidence for the pathway: by sequence model
